2-chloro-4-phenylphenol
Xenopus laevis, Comparative Toxicogenomics Database, MeSH C012257

Interactions in context:
- 2-chloro-4-phenylphenol inhibits the reaction [[6-fluorotestosterone co-treated with Norgestrel] binds to and results in increased activity of AR.L protein] (PMID 33049310)
- 2-chloro-4-phenylphenol binds to and results in increased activity of ESR1.L protein (PMID 33049310)
- 2-chloro-4-phenylphenol binds to and results in increased activity of ESR2.L protein (PMID 33049310)
- 2-chloro-4-phenylphenol binds to and results in increased activity of THRA.L protein (PMID 33049310)
